# NDC80 (NDC80 kinetochore complex component)

Organism: Homo sapiens
Source: PhosphoSitePlus regulatory sites

Modified sites with a known effect (12):
- S5 phosphorylation: ___MKRSsVSSGGAG | process: cell cycle regulation | PMID 17129782; 36897279
- S7 phosphorylation: _MKRSSVsSGGAGRL | process: cell cycle regulation | PMID 36897279
- S15 phosphorylation: SGGAGRLsMQELRSQ | process: cell cycle regulation; cytoskeletal reorganization | PMID 17129782; 35878017; 36897279
- T31 phosphorylation: VNKQGLYtPQTKEKP | process: cell cycle regulation; cytoskeletal reorganization | PMID 35878017; 36897279
- S44 phosphorylation: KPTFGKLsINKPTSE | process: cell cycle regulation; cytoskeletal reorganization | PMID 17129782; 32027339; 35878017
- T49 phosphorylation: KLSINKPtSERKVSL | process: cell cycle regulation; cytoskeletal reorganization | PMID 17129782; 35878017
- S50 phosphorylation: LSINKPTsERKVSLF | process: cytoskeletal reorganization | PMID 35878017
- S55 phosphorylation: PTSERKVsLFGKRTS | domain Ndc80_HEC | process: cell cycle regulation; chromatin organization, altered; cytoskeletal reorganization | PMID 17129782; 33988677; 35638575; 35878017; 36897279
- S69 phosphorylation: SGHGSRNsQLGIFSS | domain Ndc80_HEC | process: cell cycle regulation; cytoskeletal reorganization | PMID 17129782; 29187526; 35878017; 36897279
- S75 phosphorylation: NSQLGIFsSSEKIKD | domain Ndc80_HEC | process: cytoskeletal reorganization | PMID 35878017
- S76 phosphorylation: SQLGIFSsSEKIKDP | domain Ndc80_HEC | process: cytoskeletal reorganization | PMID 35878017
- S165 phosphorylation: LGYPFALsKSSMYTV | domain Ndc80_HEC | function: molecular association, regulation | process: cell cycle regulation; cell growth, induced | protein binding: NEK2 (induced) | PMID 12386167; 18297113; 21832156; 24662830

Protein type: Cell cycle regulation
UniProt: O14777
